Samm50: innate immunity interactions
Curated in InnateDB. Organism: Mus musculus.

- Eed physically associates with Samm50 (physical association). coimmunoprecipitation, stem cell, embryo, PMID 24457600